# ModE regulon

Organism: Edwardsiella tarda EIB202
Source: RegPrecise 3
Regulator type: Transcription factor
Regulation mode: repressor (activator)
Size: 18 genes in 5 operons
Method: comparative genomics reconstruction; positions are relative to the first gene's start codon

Regulated operons:
Operon moaA-moaC-moaD-moaE
  Site: CGTTATATTTTTGATTATATAACG at -312 (score 6.9)
  moaA (ETAE_2347): Molybdenum cofactor biosynthesis protein MoaA
  moaC (ETAE_2346): Molybdenum cofactor biosynthesis protein MoaC
  moaD (ETAE_2345): Molybdenum cofactor biosynthesis protein MoaD
  moaE (ETAE_2344): Molybdenum cofactor biosynthesis protein MoaE
Operon yghW
  Site: CGTTATATATTTAGGTATATAGCG at -50 (score 6.3)
  yghW (ETAE_0941): hypothetical protein
Operon modA1-modB1-modC1
  Site: CGTAATATATTTATATATATAACG at -84 (score 6.1)
  modA1 (ETAE_0924): ABC-type molybdate transport system, periplasmic component
  modB1 (ETAE_0925): molybdenum transport system permease protein, modB
  modC1 (ETAE_0926): ABC-type molybdate transport system, ATP-binding protein
Operon napF-napD-napA-napG-napH-napB-napC
  Site: CGCTGTATATTTAAGTAAATAGCG at -246 (score 6)
  napF (ETAE_1114): ferredoxin-type protein, predicted role in electron transfer to periplasmic nitrate reductase (NapA)
  napD (ETAE_1115): NapD family protein
  napA (ETAE_1116): nitrate reductase, periplasmic, large subunit
  napG (ETAE_1117): quinol dehydrogenase periplasmic component
  napH (ETAE_1118): quinol dehydrogenase membrane component
  napB (ETAE_1119): cytochrome c-type protein
  napC (ETAE_1120): nitrate reductase, cytochrome c-type, periplasmic
Operon modA-modB-modC
  Site: CGCCATATAATCGATTATACAACG at -48 (score 6.3)
  modA (ETAE_2559): Molybdenum ABC transporter, periplasmic molybdenum-binding protein ModA (TC 3.A.1.8.1)
  modB (ETAE_2558): Molybdenum transport system permease protein ModB (TC 3.A.1.8.1)
  modC (ETAE_2557): Molybdenum transport ATP-binding protein ModC (TC 3.A.1.8.1)

Biological process: Molybdopterin biosynthesis; Molybdenum homeostasis
Effector: Molybdate
Regulator family: ModE
Regulator locus tag: ETAE_2562
Regulog: ModE - Enterobacteriales
